Relations of Homo sapiens MT1E in Comparative Toxicogenomics Database, through Pathway Commons
This database curates links between chemicals and genes. Its gene-to-gene pairs are inferred by rule, often only because both genes are linked to the same chemical, so the cited papers may not show a direct effect.

MT1E has its expression controlled by NOG [PMID 27188386].
MT1E is affected by (+)-catechin [PMID 21882252]; 1-methylphenanthrene [PMID 17690111]; 17beta-estradiol [PMID 17982697, 22574217]; 2,3,7,8-tetrachlorodibenzodioxine [PMID 21496263]; 2-palmitoylglycerol [PMID 37199045]; 4-(N-nitrosomethylamino)-1-(3-pyridyl)butan-1-one [PMID 21882252]; 5-fluorouracil [PMID 15352031]; Arsenic [PMID 32525701]; Arsenic Trioxide [PMID 15725085, 19128835, 19417148, 22555517, 25873331, 26705709 and 1 more]; Copper [PMID 20971185, 25167922]; Delta(9)-tetrahydrocannabinol [PMID 26504004]; Gold [PMID 25523186]; Lactic Acid [PMID 30851411]; N,N,N',N'-tetrakis(2-pyridylmethyl)ethylenediamine [PMID 17018880]; N-acetyl-L-cysteine [PMID 18723479]; N-methyl-4-phenylpyridinium [PMID 32870474]; Nicotine [PMID 23825647]; S-(1,2-dichlorovinyl)-L-cysteine [PMID 35811015]; Silver [PMID 26014281, 26551752, 28959546]; Tolmetin glucuronide [PMID 26528891]; Zinc deficiency [PMID 11168427, 15226459, 16870260, 17590860]; aflatoxin B1 [PMID 21641981, 22100608]; aldehyde [PMID 25014914]; amiodarone [PMID 36586010]; aristolochic acid A [PMID 33212167].
MT1E is affected by avobenzone [PMID 31016361]; azaspiracid [PMID 28939011]; bathocuproine disulfonic acid [PMID 15477007]; benzo[a]pyrene [PMID 17690111, 20064835, 21871943, 21882252, 27901495]; benzo[b]fluoranthene [PMID 17690111]; beta-naphthoflavone [PMID 32858204]; bisphenol A [PMID 25181051, 30903817]; butanal [PMID 26079696]; cadmium atom [PMID 15952643, 16439709, 16827180, 17590860, 18546737, 21297354 and 5 more]; cadmium dichloride [PMID 14555400, 19426795, 26827822, 30998937, 33268680]; cadmium sulfate [PMID 12064557, 14676411, 21783983]; cannabidiol [PMID 26504004, 33244087]; chloropicrin [PMID 26352163]; cobalt dichloride [PMID 22941251]; copper(II) chloride [PMID 17211630]; copper(II) oxide [PMID 22077320]; copper(II) sulfate [PMID 16283523, 19549813, 20599845]; crotonaldehyde [PMID 20471460]; cytarabine [PMID 21198554]; deguelin [PMID 33512557]; dexamethasone [PMID 16144937, 25047013]; dibenz[a,h]anthracene [PMID 17690111]; dibenzo[a,l]pyrene [PMID 17690111]; dimethylarsinic acid [PMID 23192986]; dioxygen [PMID 24236059].
MT1E is affected by dipotassium bis[mu-tartrato(4-)]diantimonate(2-) trihydrate [PMID 28713220]; dorsomorphin [PMID 27188386]; doxorubicin [PMID 29803840]; elesclomol [PMID 18723479]; entinostat [PMID 27188386, 32870474]; genistein 7-O-beta-D-glucoside [PMID 16719502]; hexadecanoic acid [PMID 17658692]; lead diacetate [PMID 22839698]; leflunomide [PMID 28988120]; lipopolysaccharide [PMID 28070326]; malathion [PMID 37047231]; menadione [PMID 20044591]; mercury dibromide [PMID 26272509, 27188386]; methylarsonic acid [PMID 23192986]; methylmercury chloride [PMID 23179753, 28001369, 32870474]; motexafin gadolinium [PMID 15867382, 16357179]; nickel atom [PMID 24768652, 25583101]; niclosamide [PMID 28284560]; nitroprusside [PMID 17018880]; organoselenium compound [PMID 25167922]; oxidopamine [PMID 32870474]; p-chloromercuribenzoic acid [PMID 26272509, 27188386]; paraquat [PMID 32870474]; parathion [PMID 17982697]; pentanal [PMID 26079696].
MT1E is affected by phenylmercury acetate [PMID 26272509, 27188386]; poly(ethylene glycol) [PMID 24888373]; progesterone [PMID 18037150, 23012394]; propanal [PMID 26079696]; pyrrolidine dithiocarbamate [PMID 15477007]; rotenone [PMID 32870474, 36586010]; silicon dioxide [PMID 25895662]; silver molecular entity [PMID 32447489]; silver(1+) nitrate [PMID 22831968]; sirolimus [PMID 25307878]; sodium arsenite [PMID 12377979, 12679051, 14555400, 22714537, 23192986, 24516582 and 4 more]; sulforaphane [PMID 31838189]; sunitinib [PMID 31533062]; temozolomide [PMID 31758290]; trichostatin A [PMID 26705709]; tris(2-butoxyethyl) phosphate [PMID 29024780]; urethane [PMID 28818685]; valproic acid [PMID 23179753, 24383497, 25192806, 26272509, 27188386, 28001369]; zinc acetate [PMID 16357179]; zinc dichloride [PMID 16870260]; zinc sulfate [PMID 15226459, 17018880, 22722935]; ziram [PMID 32870474].